Organism: Homo sapiens

Complexes listed under this subunit:
- [this subunit] x2 [PDB; PDB:4mri, PDB:2q51, PDB:4mxu, PDB:4nfr, PDB:2o53, PDB:2o4h, PDB:4tnu, PDB:2i3c]

Subunit: ASPA